GDA (guanine deaminase)
Signalling relations curated in SPIKE. Organism: Homo sapiens.

Interacts with: DLG3 [PMID 10542258]